Causal activity model. Organism: Xenopus tropicalis.

1. BMP receptor binding, enabled by rspo2 [direct assay: PMID 35032551]
   occurs in: extracellular region [PMID 35032551]
   part of: negative regulation of BMP signaling pathway [PMID 35032551]; lysosomal protein catabolic process (part of negative regulation of BMP signaling pathway) [PMID 35032551]
2. protein binding, enabled by rspo2 [author statement supported by traceable reference: PMID 35032551]
   input: znrf3 [PMID 35032551]
   part of: lysosomal protein catabolic process (part of negative regulation of BMP signaling pathway) [PMID 35032551]
3. protein binding, enabled by rspo2 [author statement supported by traceable reference: PMID 35032551]
   input: lgr5 [PMID 35032551]
   part of: lysosomal protein catabolic process (part of negative regulation of BMP signaling pathway) [PMID 35032551]

Gene products: lgr5, rspo2, znrf3

Model: rspo2 antagonizing bmp signaling